A biochemical reaction

Equation:
2-Polyprenylphenol + NADPH + H+ + Oxygen <=> 2-Polyprenyl-6-hydroxyphenol + NADP+ + H2O

Compounds:
- H2O (C00001, H2O)
- NADPH (C00005, C21H30N7O17P3)
- NADP+ (C00006, C21H29N7O17P3)
- Oxygen (C00007, O2)
- H+ (C00080, H)
- 2-Polyprenylphenol (C05807, C11H14O(C5H8)n)
- 2-Polyprenyl-6-hydroxyphenol (C17551, C11H14O2(C5H8)n)

Substrate-product pairs:
- NADPH / NADP+ (RC00001)
- 2-Polyprenylphenol / 2-Polyprenyl-6-hydroxyphenol (RC00046)

Pathways:
- Ubiquinone and other terpenoid-quinone biosynthesis (map00130)
- Metabolic pathways (map01100)
- Biosynthesis of secondary metabolites (map01110)
- Biosynthesis of cofactors (map01240)

Modules:
- Ubiquinone biosynthesis, prokaryotes, chorismate (+ polyprenyl-PP) => ubiquinol (M00117)

This reaction is 2-(all-trans-polyprenyl)phenol,NADPH:oxygen oxidoreductase (6-hydroxylating).
KEGG reaction R08768

Enzymes:
- 2-polyprenylphenol 6-hydroxylase (EC 1.14.13.240)
- (EC 1.14.13.-)

Orthologs:
- 2-polyprenylphenol 6-hydroxylase (ubiI, K18800): E. coli ubiI

Comment:
- general reaction (see R04987, n=5-9)

Cross-references:
- RHEA: 55895
